PSMC2: pathway-derived functional interactions
Reactome functional interaction network. Organism: Homo sapiens.

PSMC2 acts on [catalysis] AMER1, ANAPC1, ANAPC10, ANAPC11, ANAPC15, ANAPC16, ANAPC2, ANAPC4, ANAPC5, ANAPC7, APC, APOBEC3G, AURKA, AURKB, AXIN1, AXIN2, BIRC2, BIRC3, BTRC, BUB1B, BUB3, CCDC22, CCND1, CCNE1, CCNE2, CD4, CD40, CD40LG, CDC16, CDC20, CDC23, CDC25A, CDC26, CDC27, CDC6, CDK1, CDK2, CDKN1A, CDKN1B, CFTR, CKS1B, COMMD1, COP1, CRY1, CRY2, CSNK1A1, CTNNB1, CUL1, CUL2, CUL3, CUL5, DVL1, DVL2, DVL3, EGLN1, EGLN3, ELOB, ELOC, EPAS1, FBXL7, FBXO5, FZR1, GLI1, GLI2, GLI3, GMNN, GSK3B, GTSE1, HECW1, HIF1A, HIF3A, HIVEP3, HNRNPD, ITCH, KLHL12, LIMD1, LTA, LTB, LTBR, MAD2L1, MAP3K14, MAPK6, NF1, NFE2L2, NFKB1, NFKB2, NFKBIA, NFKBIB, NFKBIE, NOTCH4, NUMB, OAZ1, OAZ2, OAZ3, ODC1, ORC1, PAK2, PER1, PER2, PLK1, PRICKLE1, PTEN, PTTG1, RB1, RBX1, REL, RELA, RELB, RNF146, ROBO3, RPS27A, RUNX2, RUNX3, SHH, SKP1, SKP2, SMURF2, SPOP, SPRED1, SUFU, TNF, TNFRSF11A, TNFRSF12A, TNFRSF13C, TNFRSF1B, TNFSF11, TNFSF12, TNFSF13B, TNFSF14, TNKS, TNKS2, TP53, TP73, TRAF2, TRAF3, UBA52, UBB, UBC, UBE2C, UBE2D1, UBE2E1, UBE2S, UBXN7, VHL, WWP1, ZSWIM8.
PSMC2 is functionally linked, without direction, to [same complex, shared input] ADRM1, NEDD8, NUB1, PAAF1, PSMA1, PSMA2, PSMA3, PSMA4, PSMA5, PSMA6, PSMA7, PSMA8, PSMB1, PSMB2, PSMB3, PSMB4, PSMB5, PSMB6, PSMB7, PSMC1, PSMC3, PSMC4, PSMC5, PSMC6, PSMD1, PSMD10, PSMD11, PSMD12, PSMD13, PSMD14, PSMD2, PSMD3, PSMD4, PSMD5, PSMD6, PSMD7, PSMD8, PSME4, RIPPLY2, SEM1, TBX6, UBD, UCHL5, USP14.
PSMC2 is functionally linked, without direction, to [shared input] PSMD9.